Brain amyloid-beta (Aβ) accumulation, increased
Key event 2449, AOP-Wiki

Level of organisation: Cellular
Upstream events: Brain insulin-degrading enzyme (IDE), inhibition
Downstream events: Cognitive Decline; Hyperphosphorylation of Tau

Part of:
- Inhibition of brain insulin-degrading enzyme (IDE) leads to cognitive decline (adult) (AOP 652, as key event)